One subsystem of Curated model of A. baumannii ATCC 19606 (BioModels MODEL2406250008), a genome-scale metabolic model of Acinetobacter baumannii ATCC 19606 = CIP 70.34 = JCM 6841: 1 reaction and 8 genes.

1. synthesis of nonanoyl-[acyl-carrier protein], EC 1.1.1.100, 1.3.1.9, 2.3.1.41, 2.3.1.180, 4.2.1.-
   Propanoyl-[acyl-carrier protein] + 3 Malonyl-[acyl-carrier protein] + 6 NADPH => 6 NADP+ + Nonanoyl-[acyl-carrier protein] + 3 CO2 + 3 Acyl-carrier protein  (cytoplasm)
   Genes: PROKKA_03462 and PROKKA_00604 and (PROKKA_03267 or PROKKA_02588 or PROKKA_02772 or PROKKA_00377) and PROKKA_00091 and PROKKA_02657

Subsystem: Fatty acid biosynthesis (nonanoic acid